Automatic matches of the figure's words to Homo sapiens gene names (unchecked): ARMC9, LOXL1, SMG1

Caption: KEGG pathway: “Pathways in cancer”. Yellow: genes targeted by an miRNA included in the UDB in this study. Orange: genes targeted by more than one miRNAs included in the UDB in this study. Pathways surrounded by blue rectangles are listed in Table .
Paper: Universal disease biomarker: can a fixed set of blood microRNAs diagnose multiple diseases?. Y-h Taguchi, et al. BMC Res Notes. 2014;7:581. PMC4161864, F3
Pathway figure: KEGG pathway: “Pathways in cancer”
